Biological and Clinical Factors contributing to the Metabolic Heterogeneity of Hospitalized Patients with and without COVID-19
Biological and Clinical Factors contributing to the Metabolic Heterogeneity of Hospitalized Patients with and without COVID-19. Angelo D’Alessandro, et al. Res Sq. 2021 May 10:rs.3.rs-480167. PMC8132252, F2

Alteration of tryptophan/kynurenine/indole metabolism as a function of inflammation, and dysregulation of lipid metabolism as a function of body mass index in hospitalized patients with and without COVID-19. In A, violin plot of tryptophan metabolism as a function of COVID status (median + range). Metabolic and clinical correlates to interleukin 6 (IL-6) as a marker of inflammation (B) and patient age (C) indicate a strong correlation of this pathway and lipid metabolism, especially free fatty acids (D) and acyl-carnitines (E), with disease state. Free fatty acids may derive from blood cell vesiculation and/or mobilization from brown adipose tissue, a process that could fuel viral membrane formation (F). In G, breakdown of free fatty acid levels as a function of patients’ body mass index (BMI) and COVID-19 status. Lipidomics analyses of COVID-19-positive and -negative patients with BMI lower than 20 or higher than 38 revealed a significant impact of these variables on lipid class (H) and fatty acyl (I) composition.

Possible Homo sapiens genes, matched automatically to the figure's text: ANC, ADAMTS12, VWF, PC, ACY1
